Chorismate biosynthesis in Buchnera aphidicola subsp. Acyrthosiphon pisum (strain Tuc7)

Class: Metabolic intermediate biosynthesis

Sub-pathway: chorismate from D-erythrose 4-phosphate and phosphoenolpyruvate
Step 3 of 7: 3-dehydroquinate dehydratase, gene aroQ (BUAPTUC7_393), UniProt B8D7T4, EC 4.2.1.10
  3-dehydroquinate = 3-dehydroshikimate + H2O [RHEA:21096]
  Function: Catalyzes a trans-dehydration via an enolate intermediate.
  Evidence for the pathway: by sequence model
Step 4 of 7: Shikimate dehydrogenase (NADP(+)), gene aroE (BUAPTUC7_487), UniProt B8D818, EC 1.1.1.25
  shikimate + NADP(+) = 3-dehydroshikimate + NADPH + H(+) [RHEA:17737]
  Evidence for the pathway: by sequence model
Step 6 of 7: 3-phosphoshikimate 1-carboxyvinyltransferase, gene aroA (BUAPTUC7_305), UniProt B8D7K3, EC 2.5.1.19
  3-phosphoshikimate + phosphoenolpyruvate => 5-O-(1-carboxyvinyl)-3-phosphoshikimate + phosphate [RHEA:21256]
  Location: Cytoplasm
  Evidence for the pathway: by sequence model
Step 7 of 7: Chorismate synthase, gene aroC (BUAPTUC7_096), UniProt B8D703, EC 4.2.3.5
  5-O-(1-carboxyvinyl)-3-phosphoshikimate = chorismate + phosphate [RHEA:21020]
  Cofactors: FMNH2
  Evidence for the pathway: by sequence model
